CFHR2 (Homo sapiens): relations recorded in Comparative Toxicogenomics Database
This database curates links between chemicals and genes. Its gene-to-gene pairs are inferred by rule, often only because both genes are linked to the same chemical, so the cited papers may not show a direct effect.

CFHR2 is affected by 2,3,7,8-tetrachlorodibenzodioxine [PMID 20106945, 26159488]; CGP 52608 [PMID 28238834]; O-methyleugenol [PMID 32234424]; Zinc deficiency [PMID 18356318]; aflatoxin B1 [PMID 20106945, 22100608, 27153756]; benzo[a]pyrene [PMID 27901495, 32234424]; chromium(6+) [PMID 28596144]; cyclosporin A [PMID 20106945, 27989131]; endosulfan [PMID 26159488]; paracetamol [PMID 29067470]; perfluorononanoic acid [PMID 32588087]; sodium arsenite [PMID 29301061]; valproic acid [PMID 29154799].
CFHR2 is in a complex with RORA.